According to these data in primary VSMCs we propose that BAY stimulates sGC and promotes synthesis of cGMP which directly activates PKG and phosphorylates VASP pSer239 thus inhibiting cell migration (Chen et al., )
Phosphodiesterases Regulate BAY 41-2272-Induced VASP Phosphorylation in Vascular Smooth Muscle Cells. Shaquria P. Adderley, et al. Front Pharmacol. 2012;3:10. PMC3273712, F10

According to these data in primary VSMCs we propose that BAY stimulates sGC and promotes synthesis of cGMP which directly activates PKG and phosphorylates VASP pSer239 thus inhibiting cell migration (Chen et al., ). Cyclic GMP can also inhibit PDE3, thereby inhibiting degradation of cAMP and increasing the duration of its signal. An increase in cAMP can lead to stimulation of PKA and phosphorylation of VASP pSer157, resulting in proliferation of VSMCs (Chen et al., ). Our data indicate that an increase in cAMP in the presence of an increase in cGMP leads to negative regulation of VASP phosphorylation. Additionally, cyclic AMP can also stimulate PKG directly and activate its signaling pathway (Cornwell et al., ). These data also argue for crosstalk among the kinases where PKA can phosphorylate pSer239 and PKG pSer157. Lastly, PDE4 can regulate the increases in cAMP and therefore regulate phosphorylation of VASP.

Automatic matches of the figure's words to Homo sapiens gene names (unchecked): ADCY8, ADCY7, ADCY3, ADCY6, PRKACG, ADCY2, PRKACB, ADCY5, PRKACA, SGCB, PRKAR1A, ADCY1, ADCY10, ADCY4, PRKAR1B, ADCY9, PRKAR2A, PRKG1, PRKAR2B
